Relations of Homo sapiens SLAIN2 in Comparative Toxicogenomics Database, through Pathway Commons
This database curates links between chemicals and genes. Its gene-to-gene pairs are inferred by rule, often only because both genes are linked to the same chemical, so the cited papers may not show a direct effect.

SLAIN2 has its expression controlled by NOG [PMID 27188386].
SLAIN2 is affected by 17beta-hydroxy-5alpha-androstan-3-one [PMID 29581250]; FR900359 [PMID 37730182]; N(alpha)-methyl-L-tryptophan [PMID 31054353]; PhIP [PMID 20816883]; all-trans-retinoic acid [PMID 21934132, 23724009]; benzo[e]pyrene [PMID 30157460]; butanal [PMID 26079696]; cadmium atom [PMID 35301059]; caffeine [PMID 35688186]; coumarin [PMID 35688186]; dorsomorphin [PMID 27188386]; geldanamycin [PMID 26705709]; ivermectin [PMID 32959892]; lead(0) [PMID 19921347]; methapyrilene [PMID 30157460]; methotrexate [PMID 24449571]; methylmercury chloride [PMID 23179753, 26272509, 27188386, 28001369]; pentanal [PMID 26079696]; phenylmercury acetate [PMID 26272509, 27188386]; torcetrapib [PMID 23228038]; trichostatin A [PMID 24935251, 26272509, 27188386]; urethane [PMID 28818685]; valproic acid [PMID 23179753, 24383497, 26272509, 27188386]; vorinostat [PMID 27188386].